Rab25 (MGI:MGI:1858203)
Organism: Mus musculus
Type: Gene Ontology causal activity model

Annotated activities:
- Rab25 has protein binding; input Med31 [physical interaction: PMID 11591653]